Shear stress modulates the endothelial bioenergetic pathway
The role of shear stress in Blood-Brain Barrier endothelial physiology. Luca Cucullo, et al. BMC Neurosci. 2011;12:40-40. PMC3103473, F5

Shear stress modulates the endothelial bioenergetic pathway. Panel A and B Enzimatic pathways of glycolysis and Krebb's cycle. Note the change in the expression of genes encoding for the key regulator enzymes of glucose metabolism and how the exposure to flow greatly favoured the more efficient aerobic pathway. The gene array data were confirmed by measurements of glucose consumption versus lactate production in DIV-BBB model developed with and without l endothelial exposure to intraluminal flow (Panel C). Comparative analysis of the expression level of key enzymes regulating the glycolitic and the aerobic (Krebb's cycle) pathways strongly supported the gene array data (Panel D). Note that the lactate production/glucose consumption ratio measured in the flow-exposed in vitro BBB modules was ≈ 1. Complete anaerobic metabolism would produce 2 lactates/glucose (ratio = 2) thus, indicating that at least 50% of the glucose consumed underwent aerobic metabolism.
